Kynureninase (KYNU, UniProt Q16719)

Organism: Homo sapiens
Cofactors: Pyrophosphate
EC: 3.7.1.3

Reactions catalysed
N'-Formylkynurenine + Water => Formylanthranilic acid + L-Alanine
L-Kynurenine + Water => 2-Aminobenzoic acid + L-Alanine
L-3-Hydroxykynurenine + Water => 3-Hydroxyanthranilic acid + L-Alanine
L-Kynurenine => Anthranilic Acid
Hydroxykynurenine => 3-Hydroxyanthranilic acid

Function
Catalyzes the cleavage of L-kynurenine (L-Kyn) and L-3-hydroxykynurenine (L-3OHKyn) into anthranilic acid (AA) and 3-hydroxyanthranilic acid (3-OHAA), respectively. Has a preference for the L-3-hydroxy form. Also has cysteine-conjugate-beta-lyase activity.